Pyroptosis–HMGB1 axis represents a conserved inflammatory mechanism across multiple organ systems
Involvement of the pyroptosis–HMGB1 axis in systemic diseases. Ting Wang, et al. Front Cell Dev Biol. 2026 Jun 01;14(NA). PMC13265476, F3

The pyroptosis–HMGB1 axis represents a conserved inflammatory mechanism across multiple organ systems. Inflammasome- and gasdermin-mediated pyroptosis drives the release of HMGB1, which amplifies pattern recognition receptor signaling, cytokine production, and self-sustaining inflammatory loops. This axis functions as a shared pathogenic module in nervous, respiratory, digestive, circulatory, urinary, endocrine, locomotor, reproductive, and autoimmune diseases, despite diverse triggers and tissue contexts. Emerging therapeutic strategies target HMGB1 signaling, the inflammasome–gasdermin execution pathway, and delivery methods, while controlled pyroptosis is highlighted for its context-dependent potential to induce immunogenic cell death in cancer

Possible Homo sapiens genes, matched automatically to the figure's text: TLR4, HMGB1, GSDMD
